Glycolysis/Gluconeogensis/Butanoate metabolism in Acinetobacter baumannii AYE
Subsystem of iCN718, a genome-scale metabolic model of Acinetobacter baumannii AYE. It holds 1 reaction.

reaction | equation | compartment | EC | gene rule | PMID
Acetolactate synthase (step 1) | H+ + Pyruvate + Thiamine diphosphate -> 2-(alpha-Hydroxyethyl)thiamine diphosphate + CO2 | cytosol | - | - | -